GATA2 (GATA binding protein 2) (part 2 of 3)
Homo sapiens, HTRIdb

Content: experimentally verified transcription factor binding to human genes, grouped by technique and paper

Chromatin Immunoprecipitation coupled with deep sequencing, PMID 19941826, continued:
GDNF, GDPD4, GDPD5, GDPGP1, GEMIN8, GET1, GET4, GFI1, GFM1, GFOD1, GGA2, GGN, GGT7, GHDC, GHRHR, GHRL, GHSR, GIMAP6, GIMAP8, GIN1, GINS2, GIPC1, GIPC2, GIPC3, GJA10,
GJA8, GJB4, GJC2, GJD3, GJD4, GK5, GLB1, GLB1L2, GLG1, GLI2, GLI4, GLIPR2, GLIS1, GLP1R, GLRA3, GLRX, GLRX2, GLRX3, GLRX5, GLUD2, GLUL, GLYAT, GLYR1, GM2A, GMCL1,
GMEB1, GMFB, GMNN, GMPPA, GMPR, GMPS, GNA11, GNA12, GNA13, GNA15, GNAI3, GNAQ, GNB1, GNB5, GNG10, GNG12, GNG5, GNG7, GNGT2, GNL1, GNL3L, GNLY, GNPAT, GNPDA1, GNPDA2,
GNRH2, GNS, GOLGA1, GOLGA3, GOLGA4, GOLGA8B, GOLIM4, GOLPH3, GOLT1A, GOPC, GORAB, GORASP1, GORASP2, GOSR1, GOSR2, GOT1L1, GOT2, GP6, GP9, GPA33, GPAT3, GPAT4, GPATCH1, GPATCH2L, GPATCH8,
GPBP1, GPCPD1, GPD1L, GPD2, GPER1, GPI, GPIHBP1, GPLD1, GPN2, GPR137, GPR137B, GPR146, GPR15, GPR150, GPR155, GPR158, GPR160, GPR161, GPR173, GPR176, GPR179, GPR18, GPR22, GPR35, GPR37L1,
GPR39, GPR42, GPR50, GPR55, GPR63, GPR68, GPR84, GPR85, GPRC5A, GPRC5B, GPRIN1, GPSM2, GPSM3, GPT2, GPX1, GPX3, GPX6, GPX7, GRAMD1B, GRAMD4, GRAP2, GRB2, GRHL3, GRHPR, GRIA1,
GRID1, GRIN2C, GRIN2D, GRIN3A, GRIP1, GRIP2, GRK3, GRK4, GRK5, GRK6, GRK7, GRM3, GRM4, GRM7, GRM8, GRPEL1, GRPR, GRWD1, GSDMB, GSDMC, GSDMD, GSDME, GSE1, GSG1L, GSN,
GSPT1, GSR, GSS, GSTA2, GSTA3, GSTA4, GSTCD, GSTK1, GSTM5, GSTO1, GSTP1, GSTT1, GTF2A1L, GTF2E2, GTF2F1, GTF2F2, GTF2H1, GTF2H5, GTF2I, GTF2IRD1, GTF2IRD2B, GTF3A, GTF3C6, GTPBP1, GTPBP10,
GTPBP2, GTPBP3, GTPBP4, GTPBP8, GTSF1L, GUCA1A, GUCA1B, GUCA2A, GUF1, GXYLT1, GXYLT2, GYG2, GYPB, GYPC, GYPE, GZMB, GZMM, H1-0, H1-10-AS1, H1-3, H2AC1, H2AC11, H2AC12, H2AC15, H2AC21,
H2AC25, H2AC4, H2AC6, H2AC8, H2AZ1, H2AZ2, H2BC11, H2BC12, H2BC12L, H2BC13, H2BC17, H2BC26, H2BC5, H2BC7, H2BC8, H3-3B, H3-4, H3C1, H3C10, H3C12, H3C2, H4C1, H4C2, H4C3, H4C4,
H4C5, H4C8, H4C9, H6PD, HAAO, HACD1, HACE1, HADH, HADHA, HADHB, HAND1, HAO2, HAPLN2, HAPSTR1, HARBI1, HAS3, HAUS6, HAUS8, HBB, HBD, HBE1, HBG1, HBG2, HBP1, HBS1L,
HBZ, HCAR1, HCCS, HCG9, HCN2, HDAC1, HDAC11, HDAC4, HDAC5, HDAC7, HDAC9, HDC, HDDC2, HDGF, HDGFL3, HDHD2, HDHD3, HEATR1, HEATR3, HEBP2, HECTD2, HECTD4, HECW1, HECW2, HELT,
HELZ, HEMGN, HENMT1, HEPACAM2, HEPH, HEPHL1, HERC1, HERPUD2, HES1, HES2, HES4, HES5, HES7, HEXIM1, HEXIM2, HEY1, HEYL, HGSNAT, HHAT, HHEX, HHIPL1, HIBCH, HIC1, HIC2, HIF1A,
HIF1AN, HIGD1A, HIGD2A, HILPDA, HINT1, HINT2, HINT3, HIP1, HIPK3, HIVEP1, HIVEP2, HIVEP3, HJURP, HJV, HK1, HK2, HKDC1, HLA-DOA, HLA-E, HLA-G, HLCS, HLF, HLTF, HLX, HM13,
HMBOX1, HMBS, HMCN1, HMCN2, HMG20B, HMGA1, HMGA2, HMGB1, HMGB1P1, HMGB2, HMGB3, HMGCR, HMGCS1, HMGCS2, HMGN1, HMGN2, HMGN3, HMGN4, HMGXB3, HMGXB4, HMX3, HNF4A, HNMT, HNRNPA1, HNRNPA2B1,
HNRNPA3, HNRNPD, HNRNPF, HNRNPH1, HNRNPL, HNRNPLL, HNRNPU, HNRNPUL1, HOMER1, HOMER2, HOMER3, HOMEZ, HOPX, HORMAD1, HOXA1, HOXB1, HOXB2, HOXB3, HOXB4, HOXB9, HOXC10, HOXC12, HOXC13, HPCAL1, HPCAL4,
HPD, HPDL, HPGD, HPN, HPR, HPRT1, HPS1, HPS4, HPS5, HPSE, HPSE2, HRC, HS1BP3, HS2ST1, HS3ST2, HS3ST3A1, HS3ST3B1, HS3ST4, HS6ST1, HSBP1, HSD11B1L, HSD17B11, HSD17B12, HSD17B4, HSDL1,
HSF1, HSF2BP, HSF5, HSP90AA1, HSP90AB1, HSPA13, HSPA4, HSPA5, HSPA9, HSPB3, HSPB7, HSPBAP1, HSPG2, HSPH1, HTATIP2, HTR1E, HTR1F, HTR2A, HTR2C, HTR3C, HTR4, HTR5A, HTRA2, HTRA3, HTRA4,
HTT, HUNK, HUS1, HUS1B, HUWE1, HVCN1, HYCC1, HYDIN, HYDIN2, HYI, HYOU1, IARS2, IBA57, IBTK, ICA1, ICA1L, ICAM2, ICAM4, ICAM5, ICE1, ICOSLG, ID1, ID2, ID3, ID4,
IDE, IDH1, IDH2, IDH3G, IDI2-AS1, IDO2, IDUA, IER2, IER3, IER3IP1, IER5, IFFO1, IFI30, IFI6, IFIT1B, IFITM3, IFNAR1, IFNAR2, IFNGR1, IFNGR2, IFNK, IFNL2, IFNL3, IFNLR1, IFRD1,
IFT122, IFT172, IFT25, IFT52, IFT70A, IFT80, IFT81, IGF1, IGF1R, IGF2BP1, IGF2BP2, IGF2BP2-AS1, IGF2BP3, IGF2R, IGFBP4, IGFBP5, IGFBP6, IGFBPL1, IGFL4, IGFLR1, IGSF1, IGSF10, IGSF21, IGSF3, IGSF9B,
IK, IKBKB, IKBKE, IKBKG, IKZF1, IL10, IL10RA, IL12RB1, IL12RB2, IL13, IL15, IL15RA, IL16, IL17RC, IL17RE, IL18BP, IL18R1, IL18RAP, IL19, IL1A, IL1B, IL1R1, IL1RN, IL2, IL20,
IL21R, IL22, IL22RA1, IL22RA2, IL23R, IL26, IL2RA, IL2RB, IL3, IL33R, IL34, IL36A, IL36B, IL36R, IL37, IL4, IL6, IL6R, ILF2, ILF3, ILRUN, IMMP2L, IMMT, IMP3, IMP4,
IMPA2, IMPDH1, IMPDH2, IMPG2, INF2, ING3, INHA, INHBB, INKA1, INO80, INO80C, INPP1, INPP4A, INPP5A, INPP5B, INPP5D, INPP5F, INPPL1, INSC, INSIG1, INSIG2, INSRR, INSYN1, INTS1, INTS12,
INTS13, INTS3, INTS4, INTS5, INTS6L, INTS9, INTU, INVS, IP6K2, IP6K3, IPCEF1, IPO11, IPO13, IPO5, IPO7, IPO8, IQCE, IQCH, IQCK, IQGAP2, IQSEC1, IQSEC2, IQSEC3, IRAG1, IRAK2,
IRAK3, IREB2, IRF1, IRF2, IRF2BP1, IRF2BP2, IRF2BPL, IRF6, IRF8, IRF9, IRGC, IRGM, IRS1, IRS2, IRX1, IRX3, ISCA1, ISG20, ISG20L2, ISOC1, ISOC2, ISX, ISYNA1, ITCH, ITFG1,
ITGA2B, ITGA5, ITGA6, ITGA8, ITGA9, ITGAE, ITGAM, ITGAX, ITGB1, ITGB1BP1, ITGB3, ITGB3BP, ITGB5, ITGB7, ITGB8, ITLN1, ITLN2, ITM2A, ITPKA, ITPKB, ITPR1, ITPR2, ITPRID2, ITPRIP, ITSN1,
ITSN2, IVNS1ABP, IYD, IZUMO1, IZUMO2, JADE1, JAGN1, JAK2, JARID2, JCAD, JCHAIN, JDP2, JKAMP, JMJD1C, JMJD6, JOSD1, JOSD2, JPH4, JTB, JUN, JUNB, JUND, JUP, KALRN, KANSL1,
KANSL1-AS1, KARS1, KAT2B, KAT6A, KAT6B, KAT8, KATNAL1, KATNIP, KAZALD1, KAZN, KBTBD2, KBTBD8, KCNA3, KCNA7, KCNC4, KCND1, KCND2, KCNE1, KCNE3, KCNE4, KCNE5, KCNG1, KCNG3, KCNH2, KCNIP1,
KCNIP2, KCNJ12, KCNJ15, KCNJ3, KCNJ6, KCNJ9, KCNK1, KCNK5, KCNK9, KCNMA1, KCNMB3, KCNN1, KCNN3, KCNN4, KCNQ1DN, KCNQ4, KCNQ5, KCNS1, KCNS2, KCNT2, KCNV1, KCTD13, KCTD14, KCTD15, KCTD16,
KCTD2, KCTD20, KCTD21, KCTD3, KDF1, KDM1A, KDM2A, KDM2B, KDM3A, KDM4A, KDM4B, KDM4C, KDM5B, KDM6A, KDM6B, KDM7A, KDM8, KEL, KGD4, KHDRBS1, KHK, KIAA0040, KIAA0087, KIAA0232, KIAA0319L,
KIAA0408, KIAA0513, KIAA0825, KIAA1191, KIAA1328, KIAA1549, KIAA1549L, KIAA1586, KIAA1614, KIAA1755, KIAA1958, KIAA2012, KIAA2013, KIDINS220, KIF11, KIF13A, KIF13B, KIF14, KIF15, KIF16B, KIF17, KIF19, KIF1B, KIF21A, KIF21B,
KIF22, KIF25, KIF26A, KIF26B, KIF2A, KIF2B, KIF2C, KIF3B, KIF5A, KIF5B, KIF5C, KIF7, KIF9, KIFAP3, KIFBP, KIFC1, KIFC3, KIR3DL2, KIR3DX1, KIRREL1, KIRREL2, KIZ, KLC1, KLC2, KLF1,
KLF10, KLF11, KLF15, KLF16, KLF17, KLF2, KLF3, KLF4, KLF6, KLF9, KLHDC4, KLHDC7A, KLHDC8A, KLHDC8B, KLHL11, KLHL12, KLHL15, KLHL18, KLHL20, KLHL23, KLHL26, KLHL28, KLHL35, KLHL38, KLHL42,
KLHL5, KLHL6, KLK1, KLK2, KLRG2, KMO, KMT2A, KMT2B, KMT2C, KMT2E, KMT5A, KMT5C, KNCN, KNDC1, KNG1, KNL1, KNOP1, KPNA2, KPNA3, KPNA6, KPNA7, KPNB1, KRABD2, KRABD3, KRAS,
KRCC1, KREMEN1, KRR1, KRT1, KRT10, KRT13, KRT15, KRT19, KRT2, KRT3, KRT35, KRT5, KRT71, KRT77, KRT8, KRTAP10-5, KRTAP10-6, KRTAP19-8, KRTAP5-7, KRTAP5-8, KRTCAP3, KSR1, KSR2, KTN1, KU-MEL-3,
KYAT1, L1CAM, L3MBTL1, L3MBTL3, L3MBTL4, LACTB, LAMA3, LAMA5, LAMB1, LAMB2, LAMB3, LAMB4, LAMP1, LAMP2, LAMTOR5, LAPTM4A, LAPTM4B, LAPTM5, LARP1, LARP4, LARS2, LASP1, LAT, LATS1, LATS2,
LBH, LBHD1, LBP, LBR, LBX2, LBX2-AS1, LCA5, LCE6A, LCLAT1, LCMT1, LCMT2, LCNL1, LCOR, LCORL, LCP1, LCP2, LDAH, LDB1, LDB3, LDHAL6A, LDHB, LDHD, LDLR, LDLRAD2, LDLRAD4,
LDLRAP1, LEAP2, LEF1, LEF1-AS1, LEFTY2, LENEP, LEO1, LEP, LEPR, LGALS12, LGALS7, LGALS8, LGALS9, LGI2, LGR4, LGR5, LGR6, LHCGR, LHFPL2, LHFPL4, LHFPL5, LHFPL7, LHPP, LHX2, LHX3,
LHX5, LHX6, LHX9, LIF-AS2, LIFR, LIG3, LILRB3, LIMA1, LIMD1, LIMD2, LIME1, LIMK2, LIMS1, LIN28A, LIN28B, LIN9, LINC00052, LINC00173, LINC00242, LINC00298, LINC00310, LINC00324, LINC00334, LINC00336, LINC00467,
LINC00469, LINC00471, LINC00482, LINC00494, LINC00523, LINC00589, LINC00598, LINC00922, LINC01098, LINC01101, LINC01116, LINC01128, LINC01140, LINC01260, LINC01270, LINC01553, LINC01554, LINC01555, LINC01558, LINC01559, LINC01600, LINC01620, LINC01973, LINC02145, LINC02370,
LINC02716, LINC02817, LINC02843, LINC02870, LINC02897, LINC02905, LINC02907, LINC02912, LINC02913, LINC02914, LINC02915, LINC03006, LINC03040, LINGO1, LINGO3, LIPA, LIPC, LIPG, LIPH, LIPT2-AS1, LITAF, LIX1, LLGL2, LMBR1, LMBR1L,
LMBRD1, LMNA, LMNB1, LMO2, LMO4, LMOD1, LMTK2, LMX1A, LMX1B, LNPEP, LNPK, LOC151760, LOC283788, LOC644215, LOH12CR2, LONRF2, LONRF3, LOX, LOXL2, LOXL4, LPA, LPAL2, LPAR2, LPAR5, LPCAT3,
LPCAT4, LPGAT1, LPIN1, LPIN2, LRBA, LRCH4, LRFN1, LRFN2, LRFN4, LRGUK, LRIF1, LRIG2, LRP11, LRP12, LRP2, LRP2BP, LRP5, LRP6, LRP8, LRPPRC, LRR1, LRRC10, LRRC15, LRRC17, LRRC2,
LRRC23, LRRC26, LRRC32, LRRC37A, LRRC37A11P, LRRC37A3, LRRC4, LRRC43, LRRC47, LRRC4C, LRRC55, LRRC61, LRRC7, LRRC71, LRRC75A, LRRC8A, LRRC8B, LRRC8C, LRRC8D, LRRCC1, LRRFIP1, LRRK1, LRRN2, LRRN3, LRRTM1,
LRSAM1, LRTM1, LRTOMT, LSM11, LSM4, LSM5, LSMEM1, LSR, LTA, LTB4R, LTBP1, LTBP2, LTBP4, LTC4S, LTN1, LTV1, LUC7L2, LUC7L3, LUZP1, LUZP4, LXN, LY6S-AS1, LY86, LYL1, LYN,
LYPD3, LYPD4, LYPD6B, LYRM1, LYRM4, LYSMD1, LYSMD2, LYSMD4, LYVE1, LYZL1, LYZL2, LYZL4, LYZL6, LZIC, LZTFL1, LZTS1, LZTS2, LZTS3, M6PR, MAB21L3, MACC1, MACF1, MACIR, MACO1, MACROH2A1,
MACROH2A2, MAD1L1, MAD2L1BP, MAD2L2, MADCAM1, MADD, MAF, MAFK, MAG, MAGEA10, MAGEA8, MAGEB2, MAGEF1, MAGI1, MAGI3, MAGIX, MAJIN, MAK, MAK16, MALSU1, MAML1, MAML2, MAMSTR, MAN1A1, MAN1A2,
MAN1B1, MAN1C1, MAN2A1, MAN2A2, MAN2B1, MAN2B2, MANBAL, MANEA, MAOA, MAP1A, MAP1B, MAP1LC3B2, MAP1LC3C, MAP2K2, MAP2K3, MAP2K5, MAP3K1, MAP3K12, MAP3K13, MAP3K14, MAP3K15, MAP3K2, MAP3K21, MAP3K4, MAP3K5,
MAP3K6, MAP3K7, MAP3K7CL, MAP3K8, MAP4, MAP4K1, MAP4K4, MAP4K5, MAP6, MAPK13, MAPK14, MAPK6, MAPK8, MAPK8IP1, MAPK9, MAPKAP1, MAPKAPK2, MAPKAPK3, MAPKBP1, MAPRE1, MAPRE2, MAPRE3, MARF1, MARK2, MARK3,
MARK4, MAS1L, MAST1, MAST2, MAST4, MAT1A, MAT2A, MATCAP2, MATK, MATN1, MATN2, MATN4, MATR3, MAVS, MAX, MB, MBD5, MBD6, MBIP, MBNL1, MBNL2, MBNL3, MBOAT1, MBOAT2, MBOAT4,
MBOAT7, MBTPS1, MCAM, MCC, MCCC2, MCCD1, MCF2L, MCF2L2, MCFD2, MCM2, MCM3, MCM6, MCPH1, MCU, MCUR1, MDGA1, MDH1, MDH2, MDM2, MDM4, MDN1, MDS2, ME1, ME2, MEA1,
MEAK7, MECOM, MECR, MED12, MED13, MED13L, MED17, MED23, MED25, MED28, MED4, MED7, MED9, MEF2C, MEF2D, MEG3, MEGF11, MEGF8, MEI1, MEIOC, MEIS1, MEIS2, MEIS3, MELK, MELTF,
MEPCE, MERTK, MESD, MESP2, MEST, MET, METAP1, METAP1D, METRNL, METTL13, METTL17, METTL22, METTL23, METTL26, METTL27, METTL5, MEX3B, MFAP1, MFAP3L, MFGE8, MFHAS1, MFN1, MFN2, MFSD1, MFSD11,
MFSD12, MFSD2A, MFSD6, MGA, MGARP, MGAT1, MGAT3, MGAT4A, MGAT5, MGLL, MGMT, MGST2, MGST3, MIB2, MICA, MICAL2, MICAL3, MICALL2, MICB, MICU1, MICU2, MID1, MID1IP1, MIDEAS, MIDN,
MIEN1, MIER2, MIER3, MIF4GD, MIGA2, MIIP, MIMS2, MINDY3, MINDY4, MINK1, MINPP1, MIR1915HG, MIR205HG, MIR22HG, MIR600HG, MIR9-1HG, MIS18A, MITF, MIX23, MIXL1, MKLN1, MKNK2, MKRN1, MKRN2, MLANA,
MLEC, MLH1, MLLT1, MLLT10, MLLT6, MLXIP, MLXIPL, MLYCD, MMACHC, MMADHC, MMD, MME, MMEL1, MMP15, MMP2, MMP24, MMP25, MMP28, MMRN1, MMS22L, MN1, MND1, MNDA, MNMIP1, MNT,
MNX1-AS1, MOB1A, MOB1B, MOB3C, MOBP, MOCOS, MOCS1, MOGAT1, MOGS, MOK, MORC3, MORF4, MORN3, MORN5, MOSPD1, MOV10, MOV10L1, MPC2, MPG, MPHOSPH6, MPHOSPH9, MPL, MPP1, MPPE1, MPZL1,
MPZL2, MPZL3, MR1, MRAP2, MRC2, MRFAP1L2, MRGPRE, MRI1, MRM1, MRO, MROH8, MRPL1, MRPL14, MRPL17, MRPL18, MRPL20-AS1, MRPL21, MRPL27, MRPL32, MRPL34, MRPL35, MRPL36, MRPL37, MRPL46, MRPL48,
MRPL52, MRPL55, MRPL58, MRPS12, MRPS15, MRPS17, MRPS18A, MRPS22, MRPS23, MRPS25, MRPS27, MRPS28, MRPS33, MRPS9, MRTFA, MRTFB, MS4A2, MS4A3, MS4A6A, MSANTD1, MSANTD3, MSH3, MSH4, MSI1, MSI2,
MSL2, MSL3, MSMO1, MSRB2, MSS51, MST1, MSTO1, MSX2, MT1A, MTA2, MTCL1, MTDH, MTERF1, MTERF2, MTERF3, MTF1, MTF2, MTFP1, MTFR1, MTFR1L, MTHFD1L, MTHFD2, MTHFD2L, MTHFR, MTHFS,
MTM1, MTMR10, MTMR12, MTMR14, MTMR2, MTMR3, MTMR4, MTNR1A, MTOR, MTR, MTRES1, MTREX, MTRF1L, MTRR, MTSS1, MTURN, MTUS2, MUC16, MUC17, MUC2, MUC21, MUC5AC, MUC6, MUCL3, MUL1,
MUSK, MVB12B, MXD1, MXD4, MXI1, MXRA7, MYB, MYBL2, MYBPHL, MYCL, MYD88, MYEOV, MYG1, MYH10, MYH13, MYH14, MYH9, MYL11, MYL4, MYL6, MYLIP, MYLK, MYLK2, MYLK3, MYLK4,
MYNN, MYO16, MYO18A, MYO18B, MYO1A, MYO1C, MYO1D, MYO1F, MYO1G, MYO3B, MYO5A, MYO5B, MYO7B, MYOC, MYOG, MYOM1, MYOM2, MYOM3, MYORG, MYOZ3, MYRF, MYSM1, MYT1, MYT1L, N4BP1,
N4BP2L2, NAA25, NAA35, NAA38, NAA60, NAALADL1, NAB1, NAB2, NABP1, NACA2, NACA4P, NADK, NADK2, NADSYN1, NAF1, NAGA, NAGLU, NAMPT, NAP1L1, NAP1L5, NAPEPLD, NAPG, NAPSA, NARF, NASP,
NAT1, NAT10, NATD1, NAV1, NAV2, NAXD, NBAS, NBEAL2, NBL1, NBN, NBPF1, NBPF10, NBPF22P, NBPF4, NBPF5P, NCALD, NCAN, NCAPD2, NCAPG2, NCAPH, NCEH1, NCF2, NCK2, NCKAP1, NCKAP1L,
NCKIPSD, NCLN, NCMAP, NCOA1, NCOA3, NCOA4, NCOA7, NCOR2, NCR2, NCS1, NDE1, NDEL1, NDFIP1, NDFIP2, NDN, NDOR1, NDRG1, NDRG3, NDRG4, NDST1, NDST2, NDUFA12, NDUFA5, NDUFAB1, NDUFAF2,
NDUFAF6, NDUFAF8, NDUFB4, NDUFB5, NDUFB7, NDUFC2, NDUFS4, NDUFS5, NDUFS7, NDUFV1-DT, NDUFV2, NEB, NEBL, NECAB1, NECTIN1, NECTIN2, NEDD1, NEDD4, NEDD4L, NEDD9, NEIL2, NEIL3, NEK1, NEK11, NEK2,
NEK6, NEK7, NEK8, NELFE, NEMF, NENF, NET1, NETO2, NEU2, NEUROD2, NEUROG1, NF1, NFAM1, NFASC, NFATC1, NFATC2, NFATC2IP, NFATC3, NFATC4, NFE2, NFE2L1, NFE2L2, NFE2L3, NFIA, NFIB,
NFIC, NFIL3, NFIX, NFKB1, NFKBIA, NFKBIB, NFKBIL1, NFKBIZ, NFRKB, NFYB, NFYC, NGDN, NGEF, NGFR, NHERF1, NHLH1, NHLRC1, NHLRC2, NHSL1, NHSL3, NIBAN1, NIBAN2, NIBAN3, NIF3L1, NIM1K,
NINJ2-AS1, NIPA1, NIPAL2, NIPAL3, NIPBL, NIPSNAP1, NIPSNAP3A, NKAIN1, NKD2, NKIRAS1, NKIRAS2, NKPD1, NKX3-1, NKX6-3, NLGN3, NLK, NLRC5, NLRP12, NLRP7, NLRX1, NME4, NME6, NME7, NME8, NMI,
NMNAT1, NMNAT3, NMT2, NMU, NMUR1, NNMT, NOA1, NOB1, NOC2L, NOCT, NOD1, NOG, NOL11, NOL4L, NOL7, NOM1, NOP53, NOP9, NOPCHAP1, NOS1, NOS1AP, NOS2, NOS3, NOSIP, NOSTRIN,
NOTCH1, NOTCH3, NOTCH4, NOX3, NOX5, NOXA1, NOXRED1, NPAS2, NPAS3, NPAS4, NPAT, NPCA1, NPFFR1, NPHP3, NPHP4, NPHS1, NPL, NPM1, NPNT, NPPA, NPPB, NPPC, NPR1, NPR2, NPRL2,
NPRL3, NPTX1, NQO1, NQO2, NR0B2, NR1D1, NR1D2, NR1H2, NR1I2, NR2C1, NR2F2, NR3C1, NR4A2, NR5A1, NR6A1, NRARP, NRBP1, NRCAM, NRDC, NRF1, NRIP1, NRIP3, NRM, NRN1, NRP2,
NRROS, NRXN2, NRXN3, NSD1, NSD2, NSD3, NSDHL, NSFL1C, NSG1, NSG2, NSL1, NSMAF, NSMCE2, NSRP1, NSUN4, NSUN6, NT5C, NT5C1A, NT5C3A, NT5DC2, NT5DC3, NT5DC4, NT5M, NTAQ1, NTF3,
NTPCR, NTRK1, NTSR1, NUAK1, NUAK2, NUB1, NUBPL, NUCB1, NUCB2, NUDT12, NUDT17, NUDT19, NUDT3, NUDT4, NUDT5, NUDT6, NUDT9, NUDT9P1, NUF2, NUFIP1, NUMA1, NUMBL, NUP133, NUP153, NUP205,
NUP210, NUP210L, NUP35, NUP42, NUP43, NUP54, NUP62CL, NUP85, NUS1, NUSAP1, NVL, NXF3, NXPE3, NXPH1, NXPH3, NXT1, NYAP1, NYAP2, OAF, OAT, OAZ2, OAZ3, OBI1, OBSCN, OBSCN-AS1,
OCIAD1, OCRL, ODAD1, ODAD4, ODC1, ODF1, ODF2, OFCC1, OGA, OGDH, OGDHL, OGFOD1, OGFOD2, OGG1, OGT, OIT3, OLA1, OLFM2, OLFML2A, OLIG3, ONECUT3, OPA1, OPHN1, OPN1LW, OPN1SW,
OPRD1, OR10V1, OR13A1, OR1F1, OR1J1, OR1L8, OR1M1, OR2AE1, OR2AT4, OR2B11, OR2B2, OR2B3, OR2B6, OR2C1, OR2F1, OR2H2, OR2L13, OR2T1, OR2V2, OR4D1, OR4D9, OR4K13, OR51B4, OR51B5, OR51I2,
OR51T1, OR52A1, OR52A4P, OR52A5, OR52H1, OR52N2, OR6B1, OR6C68, OR6S1, OR7A17, OR7G3, OR8G1, OR8G2P, OR9A2, OR9Q1, ORAI1, ORAI2, ORAI3, ORC1, ORC5, ORMDL3, OSBP, OSBP2, OSBPL3, OSBPL5,
OSBPL6, OSBPL7, OSBPL8, OSBPL9, OSCP1, OSGEPL1, OSM, OSTC, OTOF, OTOG, OTOS, OTUB1, OTUD3, OTUD4, OTUD5, OTULIN, OXA1L, OXCT1, OXCT2, OXNAD1, OXR1, OXT, OXTR, P2RX3, P2RX4,
P2RY1, P2RY2, P4HA2, P4HTM, PA2G4, PAAF1, PABIR1, PABIR3, PABPC1, PABPC3, PABPC4, PACC1, PACRGL, PACS1, PACSIN1, PACSIN2, PADI1, PADI4, PADI6, PAF1, PAFAH1B1, PAFAH1B2, PAFAH2, PAGE2, PAIP2,
PAK1, PAK2, PAK4, PAK6, PAK6-AS1, PALB2, PALD1, PALLD, PALMD, PALS1, PAM, PAN2, PANK3, PANX2, PAPOLA, PAPOLB, PAPOLG, PAPPA, PAQR3, PAQR8, PAQR9, PARD3, PARD3B, PARD6B, PARL,
PARN, PARP12, PARP16, PARVA, PARVB, PATL1, PAX1, PAX6, PAX7, PAXBP1, PAXIP1, PBLD, PBOV1, PBX1, PC, PCAT4, PCBD1, PCCB, PCDH7, PCDH8, PCDH9, PCDHGA1, PCDHGC5, PCED1B, PCF11,
PCGF1, PCGF3, PCGF5, PCIF1, PCK1, PCK2, PCM1, PCMT1, PCNA, PCNX1, PCNX4, PCOLCE, PCOLCE2, PCOTH, PCSK1, PCSK6, PCSK7, PCSK9, PCYOX1, PCYOX1L, PCYT1A, PCYT2, PDCD10, PDCD2, PDCD4,
PDCD6IP, PDCD6P1, PDCD7, PDCL3, PDE11A, PDE1B, PDE2A, PDE3B, PDE4A, PDE4B, PDE4C, PDE4D, PDE4DIP, PDE6A, PDE7A, PDE8A, PDGFA, PDGFB, PDHA1, PDHX, PDIA4, PDIA5, PDIA6, PDIK1L, PDK1,
PDK4, PDLIM1, PDLIM4, PDLIM5, PDLIM7, PDP2, PDRG1, PDS5A, PDXK, PDZD8, PDZK1, PDZK1IP1, PEAR1, PEBP4, PEDS1-UBE2V1, PEF1, PELI2, PEPD, PERP, PEX11G, PEX14, PEX19, PEX2, PEX3, PEX5,
PEX7, PFDN1, PFKFB1, PFKFB3, PFKFB4, PFKP, PGA5, PGAP3, PGBD1, PGBD2, PGBD3, PGC, PGCKA1, PGD, PGF, PGK2, PGLYRP1, PGLYRP4, PGRMC2, PGS1, PHACTR2, PHACTR3, PHACTR4, PHB1, PHC2,
PHF1, PHF10, PHF11, PHF19, PHF2, PHF20, PHF21A, PHF6, PHKB, PHLDA1, PHLDB1, PHLPP1, PHOSPHO2, PHTF2, PHYH, PHYHD1, PHYHIP, PHYKPL, PI16, PI4K2A, PIAS1, PICALM, PID1, PIEZO1, PIEZO1-AS1,
PIEZO2, PIF1, PIGC, PIGG, PIGL, PIGM, PIGN, PIGP, PIGQ, PIGR, PIGS, PIGV, PIGZ, PIH1D1, PIK3AP1, PIK3C2A, PIK3C2B, PIK3CB, PIK3CD, PIK3CD-AS1, PIK3R1, PIK3R2, PIK3R3, PIKFYVE, PILRA,
PILRB, PIM1, PIM2, PINX1, PIP4K2A, PIP4P2, PIP5K1B, PIP5K1C, PIP5K1P1, PIR, PISD, PITPNA, PITPNB, PITPNC1, PITPNM2, PITPNM3, PITX1, PITX2, PIWIL4, PJA2, PJVK, PKD1, PKD1L2, PKD1L3, PKHD1L1,
PKIB, PKIG, PKLR, PKM, PKMYT1, PKN1, PKN2, PKNOX1, PKNOX2, PKP1, PKP4, PLA2G12B, PLA2G1B, PLA2G2A, PLA2G2E, PLA2G4A, PLA2G4F, PLA2G5, PLA2G6, PLAAT2, PLAAT3, PLAAT4, PLAAT5, PLAC1, PLAC8L1,
PLAC9, PLAGL1, PLAGL2, PLAT, PLAU, PLAUR, PLB1, PLCB2, PLCB3, PLCB4, PLCD1, PLCD3, PLCG1, PLCG2, PLCH2, PLCL1, PLCL2, PLCZ1, PLD1, PLD3, PLEC, PLEK, PLEK2, PLEKHA2, PLEKHA4,
PLEKHA5, PLEKHA6, PLEKHA7, PLEKHF1, PLEKHF2, PLEKHG1, PLEKHG5, PLEKHG6, PLEKHH1, PLEKHJ1, PLEKHM2, PLEKHM3, PLEKHO1, PLEKHO2, PLG, PLIN1, PLIN2, PLIN5, PLK1, PLK2, PLK3, PLLP, PLN, PLOD1, PLPP3,
PLPP4, PLPP7, PLPPR2, PLPPR4, PLS1, PLSCR2, PLTP, PLVAP, PLXDC1, PLXNA1, PLXNA2, PLXNA4, PLXNB3, PLXNC1, PLXND1, PMAIP1, PMCHL2, PML, PMM2, PMP22, PMS2P3, PNKD, PNMA2, PNMT, PNOC,
PNPLA1, PNPLA6, PNPLA7, PNPLA8, PNPO, PNRC1, PNRC2, POC1A, POC1B, POC5, PODN, PODXL, POFUT1, POFUT3, POFUT4, POGK, POGLUT3, POLA1, POLA2, POLD1, POLD3, POLD4, POLDIP3, POLG, POLL,
POLM, POLR1A, POLR1B, POLR1C, POLR2B, POLR2G, POLR2M, POLR3B, POLR3E, POLR3GL, POLR3H, POMC, POMP, PON1, POP1, POP4, POP5, POPDC1, POSTN, POT1, POTEB3, POU2F1, POU2F3, POU3F1, POU3F2,
POU5F1, POU5F1P4, POU6F1, PP2D1, PPA1, PPA2, PPAN-P2RY11, PPARA, PPARD, PPARG, PPARGC1B, PPBPP2, PPCDC, PPDPFL, PPFIA1, PPFIA3, PPFIA4, PPFIBP1, PPFIBP2, PPHLN1, PPIA, PPIB, PPIC, PPIF, PPIG,
PPIH, PPIL4, PPIL6, PPM1A, PPM1B, PPM1E, PPM1H, PPM1J, PPME1, PPOX, PPP1CB, PPP1CC, PPP1R10, PPP1R12A, PPP1R12B, PPP1R13L, PPP1R14A, PPP1R14C, PPP1R14D, PPP1R15A, PPP1R15B, PPP1R16B, PPP1R21, PPP1R27, PPP1R35,
PPP1R37, PPP1R3B, PPP1R3C, PPP1R3F, PPP1R9B, PPP2CA, PPP2CB, PPP2R2A, PPP2R3A, PPP2R5A, PPP2R5D, PPP3CC, PPP3R1, PPP4C, PPP4R1, PPP6C, PPP6R1, PPP6R3, PPT1, PPT2, PPY2P, PQBP1, PRADC1, PRAG1, PRAM1,
PRC1, PRCC, PRCD, PRCP, PRDM1, PRDM10, PRDM15, PRDM2, PRDM7, PRDM8, PRDX2, PRDX3, PRECSIT, PRELID3A, PREP, PREPL, PREX1, PRF1, PRG2, PRG3, PRICKLE3, PRICKLE4, PRIM1, PRIMPOL, PRKAA1,
PRKAB1, PRKAB2, PRKACA, PRKACB, PRKACG, PRKAG2, PRKAR1B, PRKCA, PRKCB, PRKCE, PRKCH, PRKCQ, PRKCSH, PRKD2, PRKN, PRLHR, PRMT1, PRMT2, PRMT2IP, PRMT3, PRMT5, PRMT8, PRNP, PROC, PROCA1,
PROCR, PRODH2, PROK1, PROK2, PROKR1, PROS1, PROSER2, PROX1, PRP4K, PRPF19, PRPH, PRPS1, PRPSAP1, PRPSAP2, PRR11, PRR12, PRR16, PRR19, PRR5, PRR7, PRRC1, PRRC2B, PRRG3, PRRT3, PRRX2,
PRSS16, PRSS22, PRSS23, PRSS33, PRSS36, PRSS38, PRSS54, PRSS55, PRTFDC1, PRTG, PRUNE1, PRUNE2, PRX, PRXL2A, PRXL2B, PRXL2C, PSAP, PSAT1, PSD, PSD2, PSD3, PSD4, PSEN2, PSKH2, PSMA1,
PSMA4, PSMA7, PSMB1, PSMB2, PSMB3, PSMB4, PSMB5, PSMB7, PSMB9, PSMC2, PSMC4, PSMC5, PSMC6, PSMD12, PSMD2, PSMD3, PSMD4, PSMD5, PSMD7, PSMD8, PSMD9, PSME3IP1, PSMF1, PSMG1, PSMG2,
PSMG4, PSPC1, PSPH, PSRC1, PSTK, PSTPIP2, PTAFR, PTBP1, PTCD2, PTCH1, PTCH2, PTCRA, PTDSS1, PTDSS2, PTER, PTF1A, PTGDR2, PTGDS, PTGFRN, PTGIR, PTGIS, PTGR1, PTGR2, PTGS1, PTH1R
